Kinetic measurements of one enzymatic reaction
Arabidopsis thaliana: (Z)-3-hexen-1-ol acetyltransferase (EC 2.3.1.195), CHAT (Q9SRQ2). Source: Characterization of an acyltransferase capable of synthesizing benzylbenzoate and other volatile esters in flowers and damaged leaves of Clarkia breweri (PMID 12226525).
  forward direction; tissue flower; rate law Michaelis-Menten; recombinant; pH 7.7, 22 °C; Km(Acetyl-CoA) 1.05e-05 M
  forward direction; tissue flower; rate law Michaelis-Menten; recombinant; pH 7.7, 22 °C; Km(Leaf alcohol) 0.000165 M

Reaction: Acetyl-CoA + Leaf alcohol <-> Coenzyme A + (Z)-3-Hexen-1-ol acetate (SABIO-RK)
Pathways: alpha-Linolenic acid metabolism; Biosynthesis of secondary metabolites
KEGG Reaction: R09631
MetaNetX Reaction: MNXR172651